Insight into the Role of the PI3K/Akt Pathway in Ischemic Injury and Post-Infarct Left Ventricular Remodeling in Normal and Diabetic Heart
Insight into the Role of the PI3K/Akt Pathway in Ischemic Injury and Post-Infarct Left Ventricular Remodeling in Normal and Diabetic Heart. Bartosz Walkowski, et al. Cells. 2022 May;11(9):1553. PMC9105930, F1

Schematic of components and mechanisms of PI3K/Akt activation and regulation (a). PI3K/Akt pathway regulates cell death during MI (b). PI3K/Akt signaling is a key component in the regulation of numerous processes in the peri-infarct period and post-infarction remodeling of the left ventricle (c). Akt—protein kinase B, Bax—Bcl-2-associated X protein, Bcl-xL—B-cell lymphoma-extra large, Bcl-2—B-cell lymphoma 2, c—cytochrome c, DNA-PK—DNA-dependent protein kinase, GFs—growth factors, GPX4—glutathione peroxidase 4, GSK3β—glycogen synthase kinase 3 β, IKKα—IκB kinase α, IL-1β, IL-18—interleukins 1β and 18, IRS—insulin receptor substrate, JNK—c-Jun NH2-terminal kinase, MAPK—mitogen-activated protein kinase, MUFA—monounsaturated fatty acids, MLKL—mixed lineage kinase domain-like protein, mTORC1, mTORC2—mammalian target of rapamycin complex 1 and 2, NF-κB—nuclear factor κ-light-chain-enhancer of activated B cells, NLR—NOD-like receptor, P—phosphate, PDK1—phosphoinositide-dependent kinase-1, PHLPP—pleckstrin homology domain leucine-rich repeat protein phosphatase, PIP2—phosphatidylinositol-4,5-bisphosphate, PIP3—phosphatidylinositol-3,4,5-trisphosphate, PI3K—phosphoinositide 3-kinase, PPARβ/ɣ—peroxisome proliferator-activated receptor β/ɣ, PP2A—protein phosphatase 2, PTEN—phosphatase and tensin homolog, RIP1, RIP3—receptor-interacting protein 1 and 3, RTK—receptor tyrosine kinase, SCD1—stearoyl-CoA desaturase-1, SREBP1—sterol regulatory element-binding protein-1, S6K1—ribosomal S6 kinase-1, TNFα—tumor necrosis factor α, TNFR—tumor necrosis factor receptor, 4EBPs—eukaryotic translation initiation factor 4E-binding protein 1.

Automatic matches of the figure's words to Homo sapiens gene names (unchecked): MLKL, BAX, GSK3B, PTEN, GPX4, IL1B
Automatic matches of the figure's words to Mus musculus gene names (unchecked): Mlkl, Bax, Gsk3b, Pten, Gpx4, Scd1
